Relations of Homo sapiens ARHGAP27 in Comparative Toxicogenomics Database, through Pathway Commons

ARHGAP27 is affected by 2,3,7,8-tetrachlorodibenzodioxine [PMID 21632981, 33387578]; 4,4'-sulfonyldiphenol [PMID 31601247]; 5-aza-2'-deoxycytidine [PMID 18803327]; Resveratrol [PMID 23557933]; Zinc deficiency [PMID 18593933]; aflatoxin B1 [PMID 21632981]; aristolochic acid A [PMID 33212167]; azathioprine [PMID 22623647]; benzo[a]pyrene [PMID 21632981, 27901495, 30157460]; benzo[e]pyrene [PMID 30157460]; butanal [PMID 26079696]; doxorubicin [PMID 29803840]; formaldehyde [PMID 27664576]; hydroquinone [PMID 31256213]; methapyrilene [PMID 30157460]; methylarsonous acid [PMID 23487506]; ozone [PMID 35430440]; quercetin [PMID 21632981]; sodium arsenite [PMID 29319823]; sunitinib [PMID 31533062]; trichostatin A [PMID 18803327]; valproic acid [PMID 29154799].